Organism: Dehalococcoides mccartyi (strain ATCC BAA-2266 / KCTC 15142 / 195) (Dehalococcoides ethenogenes (strain 195))

Member: Pyridoxal 5'-phosphate synthase subunit PdxS, gene pdxS (DET0380), UniProt Q3Z9H3, EC 4.3.3.6
  aldehydo-D-ribose 5-phosphate + D-glyceraldehyde 3-phosphate + L-glutamine = pyridoxal 5'-phosphate + L-glutamate + phosphate + 3 H2O + H(+) [RHEA:31507]
  Function: Catalyzes the formation of pyridoxal 5'-phosphate from ribose 5-phosphate (RBP), glyceraldehyde 3-phosphate (G3P) and ammonia. The ammonia is provided by the PdxT subunit. Can also use ribulose 5-phosphate and dihydroxyacetone phosphate as substrates, resulting from enzyme-catalyzed isomerization of RBP and G3P, respectively.
  Evidence for the pathway: by sequence model
Member: Pyridoxal 5'-phosphate synthase subunit PdxT, gene pdxT (DET0598), UniProt Q3Z8V9, EC 4.3.3.6, 3.5.1.2
  aldehydo-D-ribose 5-phosphate + D-glyceraldehyde 3-phosphate + L-glutamine = pyridoxal 5'-phosphate + L-glutamate + phosphate + 3 H2O + H(+) [RHEA:31507]
  L-glutamine + H2O = L-glutamate + NH4(+) [RHEA:15889]
  Function: Catalyzes the hydrolysis of glutamine to glutamate and ammonia as part of the biosynthesis of pyridoxal 5'-phosphate. The resulting ammonia molecule is channeled to the active site of PdxS.
  Evidence for the pathway: by sequence model

Pathway: pyridoxal 5'-phosphate biosynthesis (cofactor biosynthesis) in Dehalococcoides mccartyi (strain ATCC BAA-2266 / KCTC 15142 / 195) (Dehalococcoides ethenogenes (strain 195)).
